D-gulosides conversion to D-glucosides

Organism: Escherichia coli K-12 MG1655
Source: EcoCyc 27.1

Identifier: PWY0-1602
Pathway class: Carbohydrates Degradation
Evidence: experimental
References: PMID 30742415

Summary:
General Background

There is little known about the occurence of D-gulose and D-gulosides in nature. D-gulose was found in the EPS of Caulobacter crescentus [PMID 1885545] and in an extracellular matrix glycoprotein of Volvox carteri [PMID 1544415]. 6-deoxy-L-gulose was discovered as a sugar moiety in the antibiotic bleomycin [PMID 4645953] and in the O-antigen of Yersinia enterocolitica [PMID 9004221]; 6-deoxy-3-C-methyl-gulose occurs in the LPS of Coxiella burnetii [PMID 3996391].

About This Pathway

Three enzymes encoded in the ycj gene cluster of E. coli were investigated; their combinded catalytic activities were demonstrated to convert a D-guloside to a D-glucoside [PMID 30742415].

The NAD+-dependent D-guloside 3-dehydrogenase YcjQ converts a D-guloside to a 3-dehydro-D-guloside. The 3-dehydro-D-guloside 4-epimerase YcjR converts the 3-dehydro-D-guloside to a 3-dehydro-D-glucoside, which can subsequently be reduced to a D-glucoside by the D-glucoside 3-dehydrogenase YcjS. For the conversion of 1-O-methyl-β-D-gulose to 1-O-methyl-β-D-glucose, a mixture of YcjQ, YcjR and YcjS has a calculated equilibrium constant of 9.0. The specific physiological substrates for the enzymes in this pathway are so far unknown.

Steps:
1. a D-guloside + NAD+ => a 3-dehydro-D-guloside + NADH + H+ (EC 1.1.1; RXN-20680)
   enzyme: D-guloside 3-dehydrogenase, encoded by ycjQ (b1313); Km D-gulose 5600 µM, 1-O-methyl-β-D-gulose 12000 µM, 3-dehydro-1-O-methyl-α-D-gulose 9400 µM, 3-dehydro-1-O-methyl-β-D-gulose 2300 µM; kcat D-gulose 0.23 /s, 1-O-methyl-β-D-gulose 1.2 /s, 3-dehydro-1-O-methyl-α-D-gulose 18.5 /s, 3-dehydro-1-O-methyl-β-D-gulose 7 /s; evidence: experimental, PMID 30742415. Note: The equilibrium constant for the conversion of 1-O-methyl-β-D-gulose to 3-dehydro-1-O-methyl-β-D-gulose is 3.6 x 10^-4 [PMID 30742415].
2. a 3-dehydro-D-guloside <=> a 3-dehydro-D-glucoside (RXN-20681)
   enzyme: 3-dehydro-D-guloside 4-epimerase, encoded by ycjR (b1314); cofactors: Mn2+; Km 3-dehydro-1-O-methyl-α-D-glucose 37000 µM, 3-dehydro-1-O-methyl-β-D-glucose 34500 µM; kcat 3-dehydro-1-O-methyl-α-D-glucose 19.2 /s, 3-dehydro-1-O-methyl-β-D-glucose 2.2 /s; evidence: experimental, PMID 30742415, 32437133. Note: The equilibrium constant for the conversion of 3-dehydro-1-O-methyl-β-D-gulose to 3-dehydro-1-O-methyl-β-D-glucose is 3.9 [PMID 30742415].
3. a 3-dehydro-D-glucoside + NADH + H+ => a glucoside + NAD+ (EC 1.1.1; RXN-20682)
   enzyme: D-glucoside 3-dehydrogenase, encoded by ycjS (b1315); Km 3-dehydro-1-O-methyl-β-D-glucose 800 µM, 3-dehydro-1-O-methyl-α-D-glucose 950 µM, 3-dehydro-D-glucopyranose 500 µM, 1-O-methyl-α-D-glucose 5900 µM, 1-O-methyl-β-D-glucose 1600 µM, D-glucose 8900 µM; kcat 3-dehydro-1-O-methyl-β-D-glucose 19 /s, 3-dehydro-1-O-methyl-α-D-glucose 22 /s, 3-dehydro-D-glucopyranose 4.7 /s, 1-O-methyl-α-D-glucose 1.2 /s, 1-O-methyl-β-D-glucose 0.3 /s, D-glucose 1.14 /s; evidence: experimental, PMID 30742415. Note: The equilibrium constant for the conversion of 3-dehydro-1-O-methyl-β-D-glucose to 1-O-methyl-β-D-glucose is 6.4 x 10^3 [PMID 30742415].

Genes (3): ycjQ, ycjR, ycjS
